Organism: Homo sapiens

Receptors in cell-cell communication lists:
1. FZD 1-10: listed by Kirouac 2010

Ligand: wingless-type MMTV integration site family, member 4 (WNT4)